High-throughput cluster 118
Organism: Saccharomyces cerevisiae S288C
Source: YHTP2008, clusters from affinity purification and mass spectrometry

Subunits:
ADE16
ADE17
SOL1
SOL2